Curated chemical-gene interactions, Comparative Toxicogenomics Database
Organism: Mus musculus

Effects on cell and tissue processes:
- [aristolochic acid I affects amino acid metabolic process] which results in increased abundance of the compound, in Serum (PMID 39098565)

Compound: 4-hydroxyphenylglycine (MeSH C023010)
